Discovery of Hydroxylase Activity for PqqB Provides a Missing Link in the Pyrroloquinoline Quinone Biosynthetic Pathway
Discovery of Hydroxylase Activity for PqqB Provides a Missing Link in the Pyrroloquinoline Quinone Biosynthetic Pathway. Eric M. Koehn, et al. J Am Chem Soc. ;141(10):4398-4405. PMC6944208, F1

a) A biosynthetic schematic. Steps in blue are derived from the analog studies presented herein. A protease, to convert the peptide-bound cross-linked Glu and Tyr to the substrate of PqqB, is inferred from the present study but not yet characterized. b) Structures of the PqqB substrate analog Cys-Tyr and catalytic intermediate analog Cys-DOPA.

Possible Homo sapiens genes, matched automatically to the figure's text: TYR
